Category: Endoplasmic Reticular Retrotranslocon (ER-RT)
Organism: Homo sapiens
Source: TCDB, family

Members (13):
- DERL1, DERL2, DERL3, GPR87, HEY1, HEY2, HYOU1, NPLOC4, Q541A5, Q6GYA4, SEL1L, SYVN1, VCP